MNXR131166: 4-hydroxyacetophenone monooxygenase

Reaction: Unknown (MNXM1104963) + NADP(+) (MNXM5) + H2O (WATER) = cyclohexanecarbaldehyde (MNXM167496) + O2 (MNXM735438) + NADPH (MNXM738702)
Not balanced or not checked.
Compounds:
- Unknown (MNXM1104963; sabiorkM:7)
- NADP(+) (MNXM5; chebi:58349), C21H25N7O17P3, charge -3, SMILES NC(=O)C1=CC=C[N+]([C@@H]2O[C@H](COP(=O)([O-])OP(=O)([O-])OC[C@H]3O[C@@H](N4C=NC5=C4N=CN=C5N)[C@H](OP(=O)([O-])[O-])[C@@H]3O)[C@@H](O)[C@H]2O)=C1
- H2O (WATER; mnx:WATER), H2O, charge 0, SMILES [H]O[H]
- cyclohexanecarbaldehyde (MNXM167496; chebi:197359), C7H12O, charge 0, SMILES O=CC1CCCCC1
- O2 (MNXM735438; chebi:15379), O2, charge 0, SMILES O=O
- NADPH (MNXM738702; chebi:57783), C21H26N7O17P3, charge -4, SMILES NC(=O)C1=CN([C@@H]2O[C@H](COP(=O)([O-])OP(=O)([O-])OC[C@H]3O[C@@H](N4C=NC5=C4N=CN=C5N)[C@H](OP(=O)([O-])[O-])[C@@H]3O)[C@@H](O)[C@H]2O)C=CC1
EC numbers: 1.14.13.84 (4-hydroxyacetophenone monooxygenase)

The same reaction in each source database:
- SABIO-RK 12217: H+ + NADPH + O2 + Cyclohexane carboxaldehyde = Unknown + H2O + NADP+
